Reaction: ATP + Fructosearginine <-> ADP + Fructosearginine 6-phosphate (SABIO-RK)

Bacillus subtilis: Phosphotransferases with an alcohol group as acceptor (EC 2.7.1).
  Fructosearginine + ATP => Fructosearginine 6-phosphate + ADP; recombinant; pH 7.1, 30 °C; concentration(ATP) 0.001 M, Km(Fructosearginine) 0.0003 M, concentration(Fructosearginine) 0.001 M, concentration(unknown compound) 0.0008 mg/ml, Vmax 0.0001833 katal g^-1